Regulated entity: MTHFD2
Type: protein
Organism: Homo sapiens
Identifier: P13995
Protein name: Bifunctional methylenetetrahydrofolate dehydrogenase/cyclohydrolase, mitochondrial

Curated causal relations that act on it:
- NFE2L2 (Nuclear factor erythroid 2-related factor 2) increases the expression of MTHFD2 by transcriptional regulation (indirect).
  Evidence (PMID 22789539; Homo sapiens): We identified six genes involved in the PPP and NADPH production pathways as direct targets of Nrf2. To identify the target genes of NRF2 responsible for cell proliferation, we performed microarray analysis in A549 cells treated with NRF2 siRNA or control siRNA. We used three independent NRF2 siRNAs and selected genes whose expression levels were reduced to less than 66.7% of that of the control sample by all three siRNAs to minimize off-target effects (Table S1). In addition to the typical target genes of NRF2 encoding detoxifying enzymes and antioxidant proteins (cytoprotective genes), genes whose products are involved in the PPP (glucose-6-phosphate dehydrogenase [G6PD], phosphogluconate dehydrogenase [PGD], transketolase [TKT], and transaldolase 1 [TALDO1]) and de novo nucleotide synthesis (phosphoribosyl pyrophosphate amidotransferase [PPAT] and methylenetetrahydrofolate dehydrogenase 2 [MTHFD2]) were decreased by the NRF2 knockdown (Figure 1B). Genes encoding enzymes for NADPH synthesis (malic enzyme 1 [ME1] and isocitrate dehydrogenase 1 [IDH1]) were also decreased (Figure 1B). We also confirmed the reduction of the enzyme proteins encoded by these genes in the NRF2-knockdown cells (Figure 1C).